MNXR205343: reaction in the MetaNetX namespace

Reaction: NADH + 23S,25-dihydroxyvitamin D3 + H(+) + O2 = (23S)-23,25,26-trihydroxycalciol + NAD(+) + H2O
Mass and charge balanced.

The same reaction in each source database:
- VMH HMR_2132: O2 + h + Nicotinamide adenine dinucleotide - reduced + 23S,25-dihydroxyvitamin D3 => Water + Nicotinamide adenine dinucleotide + 23S,25,26-trihydroxyvitamin D3
- VMH RE1309C: O2 + h + Nicotinamide adenine dinucleotide - reduced + 23S,25-dihydroxyvitamin D3 => Water + Nicotinamide adenine dinucleotide + 23S,25,26-trihydroxyvitamin D3
